Organism: Streptococcus pyogenes serotype M6 (strain ATCC BAA-946 / MGAS10394)

Member: Glucose-6-phosphate isomerase, gene pgi (M6_Spy0219), UniProt Q5XE09, EC 5.3.1.9
  alpha-D-glucose 6-phosphate = beta-D-fructose 6-phosphate [RHEA:11816]
  Location: Cytoplasm
  Evidence for the pathway: by sequence model
Member: Triosephosphate isomerase, gene tpiA (M6_Spy0530), UniProt Q5XD48, EC 5.3.1.1
  D-glyceraldehyde 3-phosphate = dihydroxyacetone phosphate [RHEA:18585]
  Location: Cytoplasm
  Evidence for the pathway: by sequence model

Pathway: gluconeogenesis (carbohydrate biosynthesis) in Streptococcus pyogenes serotype M6 (strain ATCC BAA-946 / MGAS10394).
